EC 5.4.99.B22: multisite-specific tRNA pseudouridine synthase (BRENDA) (part 1 of 2)
Reaction: tRNA uridine26 = tRNA pseudouridine26
Class: Isomerases > Intramolecular transferases > Transferring other groups
Synonyms: hPus1p, mPus1p, pseudouridine synthase 1, PUS1, Pus1p, RNA:pseudouridine synthases 1, scPus1p

Protein in Saccharomyces cerevisiae: PUS1 (Q12211) [Motorin 1998, Arluison 1998, Arluison 1999a, Arluison 1999b, Behm-Ansmant 2006, Simos 1996]; PUS7 (Q08647) [Schwartz 2014]; PUS4 (P48567), PUS6 (P53294), PUS1 (Q12211) [Lovejoy 2014]; studied in [Deryusheva 2017]
Reaction and mechanism in Saccharomyces cerevisiae: tRNA uridine26 = tRNA pseudouridine26 ((1)) [Behm-Ansmant 2006]; tRNA uridine27 = tRNA pseudouridine27 ((2)) [Behm-Ansmant 2006]; tRNA uridine28 = tRNA pseudouridine28 ((3)) [Behm-Ansmant 2006]; tRNA uridine30 = tRNA pseudouridine30 ((4)) [Behm-Ansmant 2006]; tRNA uridine34 = tRNA pseudouridine34 ((5)) [Behm-Ansmant 2006]; tRNA uridine35 = tRNA pseudouridine35 ((6)) [Behm-Ansmant 2006]; tRNA uridine36 = tRNA pseudouridine36 ((7)) [Behm-Ansmant 2006]; tRNA uridine65 = tRNA pseudouridine65 ((8)) [Behm-Ansmant 2006]; tRNA uridine67 = tRNA pseudouridine67 ((9)) [Behm-Ansmant 2006]
Natural substrates and products in Saccharomyces cerevisiae: Pus1p catalyzes the formation of pseudouridines in several positions and in a number of different tRNA species [Motorin 1998]; for tRNA and Pus7, many known sites and their associated modifiers are identified, including Pus1-mediated Psi sites at positions 26-28 in several tRNAs, Pus7-dependent sites at position 13 of glutamate tRNA, Pus9-dependent site in mitochondrial aspartate tRNA at position 32, and Deg1-dependent sites at positions 37-38 in several tRNAs. Pseudouridylation in ncRNAs at sites of inter or intra-molecular interactions [Schwartz 2014]; tRNA uridine13 -> tRNA pseudouridine13 [Schwartz 2014]; KAR2 mRNA uridine -> KAR2 mRNA pseudouridine [Lovejoy 2014]; RPL11a mRNA uridine68 -> RPL11a mRNA pseudouridine68 (the Pus1 enzyme is necessary and sufficient for pseudouridylation of RPL11a mRNA) [Lovejoy 2014]; TEF1 mRNA uridine239 -> TEF1 mRNA pseudouridine239 [Lovejoy 2014]; Pus1p is the only pseudouridine synthase in Saccharomyces cerevisiae that is active on U2 snRNA at position 44. Yeast U2 snRNA is normally pseudouridylated at positions 35, 42, and 44 [Deryusheva 2017]
Substrates and products in Saccharomyces cerevisiae: tRNAIle(UAU) uridine27 -> tRNAIle(UAU) pseudouridine27 (intron-independent reaction) [Motorin 1998, Simos 1996]; tRNAIle(UAU) uridine34 -> tRNAIle(UAU) pseudouridine34 (reaction is strictly intron-dependent) [Motorin 1998]; tRNAIle(UAU) uridine36 -> tRNAIle(UAU) pseudouridine36 (reaction is strictly intron-dependent) [Motorin 1998]; tRNATrp(CCA) uridine26 -> tRNATrp(CCA) pseudouridine26 [Motorin 1998]; tRNATrp(CCA) uridine27 -> tRNATrp(CCA) pseudouridine27 [Motorin 1998]; tRNATrp(CCA) uridine28 -> tRNATrp(CCA) pseudouridine28 [Motorin 1998]; tRNATrp(CCA) uridine65 -> tRNATrp(CCA) pseudouridine65 [Motorin 1998]; tRNATrp(CCA) uridine67 -> tRNATrp(CCA) pseudouridine67 [Motorin 1998]; Pus1 from Saccharomyces cerevisiae is a multisite-specific enzyme that catalyses the formation of pseudouridine residues at different positions in several tRNA transcripts [Arluison 1999a]; tRNAIle uridine27 -> tRNAIle pseudouridine27 [Arluison 1999a]; tRNAVal uridine27 -> tRNAVal pseudouridine27 [Arluison 1999a]; tRNAArg(ACG) uridine1 -> tRNAArg(ACG) pseudouridine1 (Pus1p can catalyze pseudouridine1 formation in the mature tRNAArg, the pre-tRNAArg, and its maturation intermediates) [Behm-Ansmant 2006]; tRNAIle(UAU) uridine34 -> tRNAIle(UAU) pseudouridine34 (intron-dependent reaction) [Simos 1996]; tRNAIle(UAU) uridine36 -> tRNAIle(UAU) pseudouridine36 (intron-dependent reaction) [Simos 1996]; dual nature of pseudouridylation in U2 snRNA, Pus1p-dependent and Pus1p-independent activities. Position 44 in yeast U2 snRNA (equivalent to position 43 in vertebrates) is a genuine substrate for Pus1p. Besides U2 and U6 snRNAs in Saccharomyces cerevisiae, the enzyme modifies uridines in many different tRNAs. Substrate specificity analysis and comparison of different species, two types of pseudouridine synthase that catalyze the formation of U2-?43 (or 44) in yeasts, Drosophila, and vertebrates [Deryusheva 2017]
Metals and ions in Saccharomyces cerevisiae: Zinc (contains one atom of zinc per 63000 Da monomer. This zinc ion could not be removed by treatment with EDTA or urea. However, a zinc-depleted enzyme is obtained after prolonged dialysis against the specific chelating agent 1,10-phenanthroline. Removal of the zinc ion results in inactivation of the enzyme with concomitant loss of its ability to bind tRNA. Structural role for the zinc in the tRNA-pseudouridine synthetase Pus1) [Arluison 1998]; KCl (the complex of Pus1 with tRNA is sensitive to high ionic strength. The optimal concentration of KCl for Pus1 binding is 100 mM. Above 400 mM KCl, no complex is detected) [Arluison 1999a]
Inhibitors (-) in Saccharomyces cerevisiae: EDTA (the complex Pus1/tRNAVal is sensitive to the presence of EDTA) [Arluison 1999a]; KCl (the complex of Pus1 with tRNA is sensitive to high ionic strength. The optimal concentration of KCl for Pus1 binding is 100 mM. Above 400 mM KCl, no complex is detected) [Arluison 1999a]
KM in Saccharomyces cerevisiae: 0.00042 mM for tRNAVal uridine27 (pH and temperature not specified in the publication) [Arluison 1999a]; 0.00074 mM for tRNAIle uridine27 (pH and temperature not specified in the publication) [Arluison 1999a]
kcat in Saccharomyces cerevisiae: 0.0067 s-1 for tRNAVal uridine27 (pH and temperature not specified in the publication) [Arluison 1999a]; 0.0083 s-1 for tRNAIle uridine27 (pH and temperature not specified in the publication) [Arluison 1999a]
kcat/KM in Saccharomyces cerevisiae: 11.26 mM-1 s-1 for tRNAIle uridine27 (pH and temperature not specified in the publication) [Arluison 1999a]; 15.95 mM-1 s-1 for tRNAVal uridine27 (pH and temperature not specified in the publication) [Arluison 1999a]
Function in Saccharomyces cerevisiae: malfunction (the disruption of the Pus1 gene confers no obvious phenotype) [Motorin 1998]; transcriptome-wide quantitative mapping of Psi, method development using Psi-seq, relying on the unique stability of N3-[N-cyclohexyl-N'-beta-(4-methylmorpholinium)ethylcarbodiimide-Psi] (N3-CMC-Psi) to alkaline hydrolysis, and the ability of N3-CMC-Psi to terminate reverse transcription. For rRNA, 24/24 Cbf5-dependent sites are known targets of pseudouridylation, 8/9 associations between snoRNAs and rRNA sites are known, as is the identified Pus5-mediated Psi site in mitochondrial 21S rRNA. One snR3-dependent site at position 2140 on 25S rRNA is not specificated, detailed overview. Cbf5-dependent Psi sites in mRNAs and snoRNAs are likely snoRNA-guided [Schwartz 2014]; physiological function (the most abundant RNA modification is pseudouridine (Psi), Psi is ubiquitous in diverse RNAs, and dynamic in mRNA. Pseudouridylation profiles and mechanisms. Pus7-dependent induction of pseudouridylation during heat shock) [Schwartz 2014]; metabolism (the Pus1 enzyme is necessary and sufficient for pseudouridylation of RPL11a mRNA) [Lovejoy 2014]; evolution (Pus1p is a member of the TruA pseudouridine synthase family) [Deryusheva 2017]; physiological function (multiple guide RNAs are typically assigned to the most important modified positions. Pseudouridines at the branch point recognition region of U2 snRNA represent such functionally crucial modifications) [Deryusheva 2017]
Localisation in Saccharomyces cerevisiae: nucleus (Pus1p is an intranuclear protein) [Simos 1996]
Subunits in Saccharomyces cerevisiae: study of the oligomerisation in solution of purified recombinant yeast tRNA:pseudouridine synthetase Pus1 in the presence or absence oftRNA. The presence of the neutral detergent dodecyl-beta-D-maltoside helps in avoiding the oligomerization/inactivation of the purified Pus1 in the absence of tRNA [Arluison 1999b]
pH optimum in Saccharomyces cerevisiae: 8 (assay at) [Motorin 1998]
Temperature optimum in Saccharomyces cerevisiae: 30 °C (assay at) [Motorin 1998]
Cloning in Saccharomyces cerevisiae: expression in Escherichia coli [Arluison 1998, Arluison 1999b]; recombinant Pus1, tagged with six histidine residues at its N-terminus is expressed in Escherichia coli [Arluison 1999a]; the PUS1 ORF is tagged at its amino-terminal end with six histidines and overexpressed in Escherichia coli [Simos 1996]; transcriptome-wide quantitative mapping of Psi [Schwartz 2014]
Purification in Saccharomyces cerevisiae: recombinant enzyme [Arluison 1998, Arluison 1999a, Simos 1996]
Names used in Saccharomyces cerevisiae: Pus1p [Motorin 1998, Behm-Ansmant 2006, Simos 1996, Deryusheva 2017]; PUS1 [Arluison 1998, Arluison 1999a, Arluison 1999b, Lovejoy 2014]; RNA:pseudouridine synthases 1 [Behm-Ansmant 2006]; scPus1p [Behm-Ansmant 2006]; PUS7 [Schwartz 2014]; Pus4 [Lovejoy 2014]; PUS6 [Lovejoy 2014]

Protein in Homo sapiens: PUS1 (Q9Y606) [Bykhovskaya 2004, Sibert 2008, Huet 2014]; RPUSD4 (Q96CM3) [Zaganelli 2017]; PUS10 (Q3MIT2) [Fitzek 2018]
Natural substrates and products in Homo sapiens: mitochondrial tRNAPhe uridine39 -> mitochondrial tRNAPhe pseudouridine39 [Zaganelli 2017]
Substrates and products in Homo sapiens: human tRNAMet uridine27 -> human tRNAMet pseudouridine27 [Sibert 2008]; Pus1p modifies uridines at positions 1, 26, 27, 28, 30, 34, 36, 65, and 67 depending on the source of the enzyme (Saccharomyces cerevisiae or mouse), the substrates (intron-containing or not), or whether the activity is monitored in vivo or in vitro. Out of all the positions that Pus1p modifies, the modification of uridines at positions 27 and 28 is by far the most common in tRNAs, with pseudouridine infrequently found at the other positions that the Pus1p enzymes recognize [Sibert 2008]; mouse tRNAIle(UAU) uridine30 -> mouse tRNAIle(UAU) pseudouridine30 [Sibert 2008]; mouse tRNAMet uridine27 -> mouse tRNAMet pseudouridine27 [Sibert 2008]; yeast pre-tRNAIle uridine -> yeast pre-tRNAIle pseudouridine (possible modification sites are uridine 27, uridine30, uridine34 or uridine36) [Sibert 2008]; pseudouridine synthase assays of hPus1p enzymes tRNA and HP7 SRA RNA substrates, i.e. RNA of the minimal RNA fragment within steroid receptor RNA activator (SRA), termed HP7. Mouse mitochondrial tRNAAsp is used as a positive control for hPus1p activity [Huet 2014]
KM in Homo sapiens: 0.000032 mM for yeast pre-tRNAIle uridine (possible modification sites are uridine 27, uridine30, uridine34 or uridine36, wild-type enzyme, pH and temperature not specified in the publication) [Sibert 2008]; 0.000168 mM for yeast pre-tRNAIle uridine (possible modification sites are uridine 27, uridine30, uridine34 or uridine36, mutant enzyme R116K, pH and temperature not specified in the publication) [Sibert 2008]
Function in Homo sapiens: malfunction (missense mutation in PUS1 causes mitochondrial myopathy and sideroblastic anemia (a rare, autosomal recessive oxidative phosphorylation disorder specific to skeletal muscle and bone marrow)) [Bykhovskaya 2004]; malfunction (depletion of RPUSD4 leads to a severe reduction of the steady-state level of the 16S mitochondrial rRNA with defects in the biogenesis of the mitoribosome large subunit and consequently in mitochondrial translation) [Zaganelli 2017]; metabolism (pseudouridine synthase RPUSD4 is an essential component of mitochondrial RNA granules. Several steps of mitochondrial RNA processing and maturation, including RNA post-transcriptional modification, are spatially organized into mitochondrial RNA granules) [Zaganelli 2017]; evolution (eukaryal Pus10 genes share a conserved catalytic domain with archaeal Pus10 genes. Pus10 is found in earlier evolutionary branches of fungi (such as chytrid Batrachochytrium) but is absent in all dikaryon fungi surveyed (Ascomycetes and Basidiomycetes). Orthologs of Pus10, TrmA, and TruB are present in all the animals, plants, and protozoa surveyed. This indicates that the common eukaryotic ancestor possesses all the three genes. Pus10 exists as a single copy gene in all the surveyed genomes despite ancestral whole genome duplications has occurred. This indicates a possible deleterious gene dosage effect. Functional redundancy results in gene loss or neofunctionalization in different evolutionary lineages) [Fitzek 2018]; metabolism (human Pus10 participates in apoptosis induced by the tumor necrosis factor-related apoptosis-inducing ligand) [Fitzek 2018]; metabolism (the enzyme modulate class I and class II nuclear receptor responses through its ability to modify the steroid receptor RNA activator) [Huet 2014]; hPus1p active site architecture analysis, overview [Huet 2014]
Localisation in Homo sapiens: mitochondrion [Zaganelli 2017]
Source tissue in Homo sapiens: bone marrow [Bykhovskaya 2004]; brain [Bykhovskaya 2004]; heart [Bykhovskaya 2004]; liver [Bykhovskaya 2004]; skeletal muscle [Bykhovskaya 2004]
Variants in Homo sapiens: R116A (the mutant exhibits some activity with the yeast pre-tRNAIle substrate. Low activity with the mouse tRNAMet substrate) [Sibert 2008]; R116C (the activity of the mutant enzyme with the yeast pre-tRNAIle substrate is approximately one-third that of the wild-type levels. No activity with the mouse tRNAMet substrate) [Sibert 2008]; R116E (the mutant is inactive with with the yeast pre-tRNAIle substrate. No activity with the mouse tRNAMet substrate) [Sibert 2008]; R116G (the mutant exhibits some activity with the yeast pre-tRNAIle substrate. No activity with the mouse tRNAMet substrate) [Sibert 2008]; R116H (the mutant is inactive with with the yeast pre-tRNAIle substrate. Low activity with the mouse tRNAMet substrate) [Sibert 2008]; R116K (the activity of the mutant enzyme with the yeast pre-tRNAIle substrate is approximately one-third that of the wild-type levels) [Sibert 2008]; R116N (the mutant exhibits some activity with the yeast pre-tRNAIle substrate. No activity with the mouse tRNAMet substrate) [Sibert 2008]; R116Q (the mutant exhibits some activity with the yeast pre-tRNAIle substrate. No activity with the mouse tRNAMet substrate) [Sibert 2008]; R116S (the mutant exhibits some activity with the yeast pre-tRNAIle substrate. No activity with the mouse tRNAMet substrate) [Sibert 2008]; R116W (the mutant is inactive with with the yeast pre-tRNAIle substrate. Low activity with the mouse tRNAMet substrate) [Sibert 2008]; Y173C (mutant enzyme retains some activity with yeast pre-tRNAIle. The activity is relatively low) [Sibert 2008]; Y173F (mutant enzyme is minimally activity with yeast pre-tRNAIle) [Sibert 2008]; Y173F (mutant enzyme retains some activity with yeast pre-tRNAIle. The activity is relatively low) [Sibert 2008]; Y173G (mutant enzyme retains some activity with yeast pre-tRNAIle. The activity is relatively low) [Sibert 2008]; Y173S (mutant enzyme is minimally activity with yeast pre-tRNAIle) [Sibert 2008]; Y173T (mutant enzyme is minimally activity with yeast pre-tRNAIle) [Sibert 2008]; Y173T (mutant enzyme retains some activity with yeast pre-tRNAIle. The activity is relatively low) [Sibert 2008]; D146A (site-directed mutagenesis of truncated enzyme mutant DELTAhPus1p, differences between structures of DELTAhPus1p and DELTAhPus1pD146A are limited to external, poorly conserved loops, which confirm the flexibility of these regions) [Huet 2014]; generation of a truncated hPus1p version encompassing residues 83-394, i.e. DELTAhPus1p. The deleted N- and C-termini are not essential for either the RNA binding or the activity of the hPus1p enzyme [Huet 2014]
Subunits in Homo sapiens: the hPus1p enzyme binds to its RNA substrate as a monomer. The C-terminal end of hPus1p folds into two alpha-helices and these helices pack against the back of the hPus1p molecule, which prevents the dimerization observed in the bacterial homologue, TruA. This C-terminal region is responsible for the atypical RNA substrate binding and activity of hPus1p. Enzyme crystal structure analysis, overview [Huet 2014]
Crystal structure in Homo sapiens: purified recombinant detagged truncated enzyme mutant . DELTAhPus1p and mutant D146A DELTAhPus1p, sitting drop technique, mixing of 7 mg/ml protein in 20 mM HEPES, pH 7.0, 150 mM NaCl, 5 mM MgCl2, and 5 mM TCEP, with an equal amount of reservoir solution containing for DELTAhPus1p crystals 28% PEG 3350/glycerol, 0.1 M Bicine/Tris, pH 8.5, 10% amino acids mixture (with 0.02 M sodium L-glutamate, 0.02 M DL-alanine, 0.02 M glycine, 0.02 M DL-lysine HCl, 0.02 M DL-serine), and for D146A DELTAhPus1p crystals 17% PEG 8000, and 0.1 M HEPES, pH 8.0, both at 4°C, for 2-3 days, X-ray diffraction structure determination and analysis at 2.0-2.7 A resolution, respectively, molecular replacement using Pus1p structure, PDB ID 4ITS, as a model [Huet 2014]; sitting drop technique. The crystal structure of the catalytic domain of hPus1p and the D146A mutant of the enzyme is determined at 2.0 A resolution, alone and in a complex with several molecules present during crystallisation [Huet 2014]
Cloning in Homo sapiens: expression in Escherichia coli [Huet 2014]; gene PUS1, recombinant expression of His-tagged wild-type and mutant enzymes in Escherichia coli strain BL21(DE3) [Huet 2014]
Purification in Homo sapiens: recombinant His-tagged wild-type and mutant enzymes from Escherichia coli strain BL21(DE3) by nickel affinity chromatography, tag cleavage by TEV protease, followed by gel filtration, to hoomogeneity [Huet 2014]
Names used in Homo sapiens: pseudouridine synthase 1 [Bykhovskaya 2004, Sibert 2008]; hPus1p [Sibert 2008, Huet 2014]; RPUSD4 [Zaganelli 2017]; pseudouridine synthase Pus10 [Fitzek 2018]

Protein in Mus musculus: Pus1 (Q9WU56) [Chen 1999]; studied in [Behm-Ansmant 2006, Deryusheva 2017]
Substrates and products in Mus musculus: human pre-tRNASer(UGA) uridine27 -> human pre-tRNASer(UGA) pseudouridine27 [Chen 1999]; yeast tRNASer(UAU) uridine27 -> yeast tRNASer(UAU) pseudouridine27 [Chen 1999]; yeast tRNASer(UAU) uridine34 -> yeast tRNASer(UAU) pseudouridine34 [Chen 1999]; yeast tRNASer(UAU) uridine36 -> yeast tRNASer(UAU) pseudouridine36 [Chen 1999]; yeast tRNAVal(UAC) uridine27 -> yeast tRNAVal(UAC) pseudouridine27 [Chen 1999]; yeast tRNAVal(UAC) uridine32 -> yeast tRNAVal(UAC) pseudouridine32 [Chen 1999]; does not pseudouridylate uridine30 [Behm-Ansmant 2006]; pre-tRNAIle(UAU) uridine27 -> pre-tRNAIle(UAU) pseudouridine27 [Behm-Ansmant 2006]; pre-tRNAIle(UAU) uridine30 -> pre-tRNAIle(UAU) pseudouridine30 [Behm-Ansmant 2006]; pre-tRNAIle(UAU) uridine34 -> pre-tRNAIle(UAU) pseudouridine34 [Behm-Ansmant 2006]; pre-tRNAIle(UAU) uridine36 -> pre-tRNAIle(UAU) pseudouridine36 [Behm-Ansmant 2006]; tRNAArg(ACG) uridine1 -> tRNAArg(ACG) pseudouridine1 (Pus1p can catalyze pseudouridine1 formation in the mature tRNAArg, the pre-tRNAArg, and its maturation intermediates) [Behm-Ansmant 2006]; tRNATrp(CCA) uridine26 -> tRNATrp(CCA) pseudouridine26 (low activity) [Behm-Ansmant 2006]; tRNATrp(CCA) uridine27 -> tRNATrp(CCA) pseudouridine27 [Behm-Ansmant 2006]; tRNATrp(CCA) uridine28 -> tRNATrp(CCA) pseudouridine28 (low activity) [Behm-Ansmant 2006]; dual nature of pseudouridylation in U2 snRNA, Pus1p-dependent and Pus1p-independent activities. Position 44 in yeast U2 snRNA (equivalent to position 43 in vertebrates) is a genuine substrate for Pus1p. In vertrbrates, SCARNA8 (also known as U92 scaRNA) is a guide for U2-Psi43 in addition to established targets U2-Psi34/Psi44. U2 snRNA is identified as a genuine substrate for mPus1p. Substrate specificity analysis and comparison of different species, two types of pseudouridine synthase that catalyze the formation of U2-Psi43 (or 44) in yeasts, Drosophila, and vertebrates [Deryusheva 2017]
Function in Mus musculus: evolution (Pus1p is a member of the TruA pseudouridine synthase family) [Deryusheva 2017]; malfunction (U2 snRNAs from Pus1 knockout mice show no changes in their modification patterns when compared to wild-type U2 snRNAs. In Pus1-knockout mice, Pus1p-dependent modification of tRNAs is missing. No differences between wild-type and mutant mice in their U2 snRNA modification patterns) [Deryusheva 2017]; screening for other potential guide RNAs for pseudouridylation of position 43 in U2 snRNA, vertebrate box H/ACA RNAs for antisense elements specific to the U2 snRNA branch point recognition region. The SNORA71 5'-terminal pseudouridylation pocket can base pair with U2 snRNA, both positions 43 and 41 can be modified by base-pairing within the same pseudouridylation pocket [Deryusheva 2017]; physiological function (in vertebrate SCARNA8, stronger binding in the alternative configuration to position U2-Psi45 might facilitate efficient sliding to position U2-Psi44. Multiple guide RNAs are typically assigned to the most important modified positions. Pseudouridines at the branch point recognition region of U2 snRNA represent such functionally crucial modifications) [Deryusheva 2017]
Variants in Mus musculus: D112A (inactive mutant enzyme) [Behm-Ansmant 2006]; generation of Pus1 knockout mice [Deryusheva 2017]
pH optimum in Mus musculus: 8 (assay at) [Behm-Ansmant 2006]
Cloning in Mus musculus: expression in Escherichia coli [Chen 1999]; expression in Saccharomyces cerevisiae [Behm-Ansmant 2006]
Names used in Mus musculus: mPus1p [Chen 1999, Behm-Ansmant 2006, Deryusheva 2017]; Pus1p [Behm-Ansmant 2006, Deryusheva 2017]; RNA:pseudouridine synthases 1 [Behm-Ansmant 2006]

Protein in Schizosaccharomyces pombe: pus1 (O94396) [Hellmuth 2000]; studied in [Deryusheva 2017]
Substrates and products in Schizosaccharomyces pombe: tRNAIle(UAU) uridine27 -> tRNAIle(UAU) pseudouridine27 (intron-independent reaction, reaction is catalyzed efficiently) [Hellmuth 2000]; tRNATrp(CCA) uridine28 -> tRNATrp(CCA) pseudouridine28 [Hellmuth 2000]; tRNATrp(CCA) uridine34 -> tRNATrp(CCA) pseudouridine34 [Hellmuth 2000]; tRNATrp(CCA) uridine35 -> tRNATrp(CCA) pseudouridine35 [Hellmuth 2000]; tRNATrp(CCA) uridine36 -> tRNATrp(CCA) pseudouridine36 [Hellmuth 2000]; dual nature of pseudouridylation in U2 snRNA, Pus1p-dependent and Pus1p-independent activities. Position 44 in yeast U2 snRNA (equivalent to position 43 in vertebrates) is a genuine substrate for Pus1p. Substrate specificity analysis and comparison of different species, two types of pseudouridine synthase that catalyze the formation of U2-Psi43 (or 44) in yeasts, Drosophila, and vertebrates [Deryusheva 2017]
Function in Schizosaccharomyces pombe: evolution (Pus1p is a member of the TruA pseudouridine synthase family) [Deryusheva 2017]; malfunction (U2 snRNAs from pus1DELTA Schizosaccharomyces pombe knockout strain show no changes in their modification patterns when compared to wild-type U2 snRNAs. A novel box H/ACA RNA is found encoded downstream from the RPC10 gene and experimentally verified its guide RNA activity for positioning Psi43 and Psi44 in U2 snRNA) [Deryusheva 2017]; U2 snRNA can be modified in Schizosaccharomyces pombe by a Pus1p-independent mechanism [Deryusheva 2017]; physiological function (multiple guide RNAs are typically assigned to the most important modified positions. Pseudouridines at the branch point recognition region of U2 snRNA represent such functionally crucial modifications) [Deryusheva 2017]
Variants in Schizosaccharomyces pombe: generation of gene deletion mutant DELTApus1. which shows a U2 snRNA modification pattern identical to its parental wild-type strain ED666 [Deryusheva 2017]
Cloning in Schizosaccharomyces pombe: expression in Saccharomyces cerevisiae [Hellmuth 2000]
Names used in Schizosaccharomyces pombe: Pus1p [Hellmuth 2000, Deryusheva 2017]; spPus1p [Deryusheva 2017]

Protein in Toxoplasma gondii: PUS1 (B6V6I8) [Nakamoto 2017]
Natural substrates and products in Toxoplasma gondii: extensive, regulated pseudouridylation of Toxoplasma mRNA with evidence for 1669 and 394 sites of pseudouridylation in tachyzoite and bradyzoite mRNAs, respectively. The distribution of Us and Psis is significantly different between the three regions of the transcript. Pseudouridylation is underrepresented in the 3'-UTR. At least in tachyzoites, TgPUS1-dependent Psis are distributed within the codon comparably toTgPUS1-independent Psis [Nakamoto 2017]
Substrates and products in Toxoplasma gondii: identification of TgPUS1-dependent Psis in Toxoplasma RNA. Psis are relatively depleted in the 3'-UTR but enriched at position 1 of codons, identification by CMCT treatment combined with deep sequencing. Human rRNA data can be used to establish criteria for identification of Psis with high confidence, method evaluation, overview. PSI-seq identifies evolutionarily conserved sites of pseudouridylation in Toxoplasma gondii rRNAs. Determination of three TgPUS1-dependent Psis, all in the 5' half of the anticodon arm, specifically at positions 27 and 34 of tRNA Val and Asn (TGME49_251700 and TGME49_293750) in tachyzoites and position 28 of tRNA Ile (TGME49_262568) in bradyzoites [Nakamoto 2017]
Function in Toxoplasma gondii: malfunction (PUS1 gene disruption mutants of Toxoplasma gondii are defective in differentiation from tachyzoites to bradyzoites. Pseudouridylation of the 5'-UTR and coding regions has a modest effect on steady-state mRNA levels, and the mRNA stability is modestly affected by TgPUS1-dependent pseudouridylation) [Nakamoto 2017]; pseudouridines in Toxoplasma snRNAs are homologous to those in Saccharomyces cerevisiae and human snRNAs, and are not TgPUS1-dependent [Nakamoto 2017]; physiological function (a pseudouridine synthase (TgPUS1) is necessary for differentiation of the single celled eukaryotic parasite Toxoplasma gondii from active to chronic infection. Many Psis in tRNA and mRNA are dependent on the action of TgPUS1, and TgPUS1-dependent mRNA Psis are enriched in developmentally regulated transcripts. Genes containing a TgPUS1-dependent Psi are relatively more abundant in mutant parasites, mRNAs containing TgPUS1-dependent Psi have a modest but statistically significant increase in half-life in the mutant parasites. mRNA Psis play an important biological role. PUS is necessary for differentiation of the parasite Toxoplasma gondii. Pseudouridylation of spliceosomal RNAs is TgPUS1-independent) [Nakamoto 2017]
Source tissue in Toxoplasma gondii: bradyzoite [Nakamoto 2017]; tachyzoite [Nakamoto 2017]
Names used in Toxoplasma gondii: TgPUS1 [Nakamoto 2017]

Protein in Arabidopsis thaliana: SVR1 (Q8L960) (Columbia ecotype) [Lu 2017]; At1g20410 (F4HSS8) [Fitzek 2018]
Function in Arabidopsis thaliana: metabolism (the enzyme is required for proper chloroplast rRNA processing and protein translation) [Lu 2017]; evolution (eukaryal Pus10 genes share a conserved catalytic domain with archaeal Pus10 genes. Pus10 is found in earlier evolutionary branches of fungi (such as chytrid Batrachochytrium) but is absent in all dikaryon fungi surveyed (Ascomycetes and Basidiomycetes). Orthologs of Pus10, TrmA, and TruB are present in all the animals, plants, and protozoa surveyed. This indicates that the common eukaryotic ancestor possesses all the three genes. Pus10 exists as a single copy gene in all the surveyed genomes despite ancestral whole genome duplications has occurred. This indicates a possible deleterious gene dosage effect. Functional redundancy results in gene loss or neofunctionalization in different evolutionary lineages) [Fitzek 2018]
Localisation in Arabidopsis thaliana: chloroplast [Lu 2017]
Application in Arabidopsis thaliana: agriculture (functional disruption of a chloroplast pseudouridine synthase desensitizes Arabidopsis plants to phosphate starvation) [Lu 2017]
Names used in Arabidopsis thaliana: SVR1 [Lu 2017]; pseudouridine synthase Pus10 [Fitzek 2018]

References:
[Motorin 1998] Motorin, Y.; Keith, G.; Simon, C; Foiret, D.; Simos, G.; Hurt, E.; Grosjean, H. The yeast tRNA: pseudouridine synthase Pus1p displays a multisite substrate specificity (1998), RNA, 4, 856-869.
[Arluison 1998] Arluison, V.; Hountondji, C.; Robert, B.; Grosjean, H. Transfer RNA-Pseudouridine Synthetase Pus1 of Saccharomyces cerevisiae contains one atom of zinc essential for its native conformation and tRNA recognition (1998), Biochemistry, 37, 7268-7276.
[Chen 1999] Chen, J.; Patton, J.R. Cloning and characterization of a mammalian pseudouridine synthase (1999), RNA, 5, 409-419.
[Arluison 1999a] Arluison, V.; Buckle, M.; Grosjean, H. Pseudouridine synthetase Pus1 of Saccharomyces cerevisiae: kinetic characterisation, tRNA structural requirement and real-time analysis of its complex with tRNA (1999), J. Mol. Biol., 289, 491-502.
[Arluison 1999b] Arluison, V.; Batelier, G.; Riθs-Kautt, M.; Grosjean, H. RNA: pseudouridine synthase pus1 from Saccharomyces cerevisiae: oligomerization property and stoichiometry of the complex with yeast tRNA Phe (1999), Biochimie, 81, 751-756.
[Bykhovskaya 2004] Bykhovskaya, Y.; Casas, K.; Mengesha, E.; Inbal, A.; Fischel-Ghodsian, N. Missense mutation in pseudouridine synthase 1 (PUS1) causes mitochondrial myopathy and sideroblastic anemia (MLASA) (2004), Am. J. Hum. Genet., 74, 1303-1308.
[Behm-Ansmant 2006] Behm-Ansmant, I.; Massenet, S.; Immel, F.; Patton, J.R.; Motorin, Y.; Branlant, C. A previously unidentified activity of yeast and mouse RNA:pseudouridine synthases 1 (Pus1p) on tRNAs (2006), RNA, 12, 1583-1593.
[Sibert 2008] Sibert, B.S.; Fischel-Ghodsian, N.; Patton, J.R. Partial activity is seen with many substitutions of highly conserved active site residues in human Pseudouridine synthase 1 (2008), RNA, 14, 1895-1906.
[Simos 1996] Simos, G.; Tekotte, H.; Grosjean, H.; Segref, A.; Sharma, K.; Tollervey, D.; Hurt, E.C. Nuclear pore proteins are involved in the biogenesis of functional tRNA (1996), EMBO J., 15, 2270-2284.
[Hellmuth 2000] Hellmuth, K.; Grosjean, H.; Motorin, Y.; Deinert, K.; Hurt, E.; Simos, G. Cloning and characterization of the Schizosaccharomyces pombe tRNA:pseudouridine synthase Pus1p (2000), Nucleic Acids Res., 28, 4604-4610.
[Schwartz 2014] Schwartz, S.; Bernstein, D.A.; Mumbach, M.R.; Jovanovic, M.; Herbst, R.H.; Leon-Ricardo, B.X.; Engreitz, J.M.; Guttman, M.; Satija, R.; Lander, E.S.; Fink, G.; Regev, A. Transcriptome-wide mapping reveals widespread dynamic-regulated pseudouridylation of ncRNA and mRNA (2014), Cell, 159, 148-162 .
[Lu 2017] Lu, S.; Li, C.; Zhang, Y.; Zheng, Z.; Liu, D. Functional disruption of a chloroplast pseudouridine synthase desensitizes Arabidopsis plants to phosphate starvation (2017), Front. Plant Sci., 8, 1421 .
[Zaganelli 2017] Zaganelli, S.; Rebelo-Guiomar, P.; Maundrell, K.; Rozanska, A.; Pierredon, S.; Powell, C.A.; Jourdain, A.A.; Hulo, N.; Lightowlers, R.N.; Chrzanowska-Lightowlers, Z.M.; Minczuk, M.; Martinou, J.C. The pseudouridine synthase RPUSD4 is an essential component of mitochondrial RNA granules (2017), J. Biol. Chem., 292, 4519-4532 .
[Fitzek 2018] Fitzek, E.; Joardar, A.; Gupta, R.; Geisler, M. Evolution of eukaryal and archaeal pseudouridine synthase Pus10 (2018), J. Mol. Evol., 86, 77-89 .
[Lovejoy 2014] Lovejoy, A.F.; Riordan, D.P.; Brown, P.O. Transcriptome-wide mapping of pseudouridines pseudouridine synthases modify specific mRNAs in S. cerevisiae (2014), PLoS ONE, 9, e110799 .
[Huet 2014] Huet, T.; Miannay, F.A.; Patton, J.R.; Thore, S. Steroid receptor RNA activator (SRA) modification by the human pseudouridine synthase 1 (hPus1p) RNA binding, activity, and atomic model (2014), PLoS ONE, 9, e94610 .
[Deryusheva 2017] Deryusheva, S.; Gall, J.G. Dual nature of pseudouridylation in U2 snRNA Pus1p-dependent and Pus1p-independent activities in yeasts and higher eukaryotes (2017), RNA, 23, 1060-1067 .
[Nakamoto 2017] Nakamoto, M.A.; Lovejoy, A.F.; Cygan, A.M.; Boothroyd, J.C. mRNA pseudouridylation affects RNA metabolism in the parasite Toxoplasma gondii (2017), RNA, 23, 1834-1849 .